Source: MetaCyc pathway diagram

Processes:
1. L-homoserine + acetyl-CoA <=> coenzyme A + O-acetyl-L-homoserine
   catalysed by: MetX; Met2 (inhibited by cys, O-succinyl-L-homoserine, O-acetyl-L-homoserine, SAH, penicillamine, O-acetyl-L-serine, O-phospho-L-homoserine, SAM, L-homocysteine); homoserine O-acetyltransferase (inhibited by α-methylmethionine, SeMet, L-ethionine, trifluoromethionine, met, SAM); MetA
2. hydrogen sulfide + O-acetyl-L-homoserine <=> L-homocysteine + acetate + H+
   catalysed by: MetY (inhibited by met, SAM); O-acetylhomoserine sulfhydrylase (needs or is activated by PLP) (inhibited by met, L-homoserine, O-acetyl-L-serine); Met17 (needs or is activated by PLP) (inhibited by met, L-penicillamine, L-homoserine, phenylhydrazine, hydroxylamine, semicarbazide, O-succinyl-L-homoserine); MetY
3. a 5-methyltetrahydrofolate + L-homocysteine => a tetrahydrofolate + met
   catalysed by: methionine synthase; MetH (needs or is activated by methylcobalamin, Zn2+) (inhibited by tetrahydropteroyl mono-L-glutamate, met); MetH; MetE
4. L-homocysteine + 5-methyltetrahydropteroyl tri-L-glutamate <=> met + tetrahydropteroyl tri-L-glutamate
   catalysed by: methionine synthase; MetE [extracellular region] (needs or is activated by Zn2+ [extracellular region]) (inhibited by tetrahydropteroyl-α-glutamylglutamate [extracellular region], pteroyl-γ-glutamyl-γ-glutamylglutamate [extracellular region], 5-methyl-tetrahydropteroyl-α-glutamylglutamate [extracellular region], EDTA [extracellular region]); MetE; MetE (inhibited by phosphate, EDTA); homocysteine methyltransferase

Pathway name: L-methionine biosynthesis III

Identifier: HSERMETANA-PWY
